An enzyme

The enzyme described above: Transferred to 1.2.7.4
EC 1.2.99.2
Class: Oxidoreductases > Acting on the aldehyde or oxo group of donors > With unknown physiological acceptors

Comment:
- Transferred entry: carbon-monoxide dehydrogenase (acceptor). Now EC 1.2.7.4, carbon-monoxide dehydrogenase (ferredoxin)

History:
- EC 1.2.99.2 created 1982, modified 1990, modified 2003, deleted 2016
